Organism: Rattus norvegicus

Ligands in cell-cell communication lists:
1. Tnfsf4 (Tumor necrosis factor ligand superfamily member 4): listed by ConnectomeDB2025; PMID 12134113

Receptor: Tnfrsf4
Protein name: Tumor necrosis factor receptor superfamily member 4